flavonoid biosynthesis (in equisetum)

Organisms with evidence: Equisetum arvense
Source: PlantCyc 17.0

Identifier: PWY-6787
Pathway class: Flavonoid Biosynthesis
Expected taxonomic range: Viridiplantae; Equisetum
References: PMID 21353683, 11724379, 3738520, 8672888, 3321063, 10536025, 10514319, 10975502, 11402179, 21301385, 20170379, 20011829

Summary:
Flavonoids are secondary metabolites formed from phenylpropanoid and fatty acid derivatives and have important functions, acting as UV-B protectors [PMID 11724379], attractors of pollinators and seed dispersers, insect feeding attractors, anti-feedants, signal molecules in legume-rhizobium bacteria interactions [PMID 3738520], and fungicides. Flavonoids have also received a lot of attention due to their effect of human health. In some plant species, flavonoids are required for fertility, but this is not the case in Arabidopsis [PMID 8672888]. Biosynthesis is thought to occur in the cytoplasm through enzymes that are associated with the endoplasmatic reticulum membranes [PMID 3321063] where the enzymes form a large, macromolecular complex [PMID 10536025]. The structure of the major flavonoids in Arabidopsis have recently been described [PMID 10514319]. Under greenhouse conditions, only kaempferol glycosides accumulate in Arabidopsis. With higher UV exposure, quercetin metabolites can be detected as well [PMID 10514319]. Most flavonoids accumulate in the vacuole, the cuticular wax and in the cell wall [PMID 10975502]. Flavonoids are secondary metabolites formed from phenylpropanoid and fatty acid derivatives and have important functions, acting as UV-B protectors [PMID 11724379], attractors of pollinators and seed dispersers, insect feeding attractors, anti-feedants, signal molecules in legume-rhizobium bacteria interactions [PMID 3738520], and fungicides. Flavonoids have also received a lot of attention due to their effect of human health. In some plant species, flavonoids are required for fertility, but this is not the case in Arabidopsis [PMID 8672888]. Biosynthesis is thought to occur in the cytoplasm through enzymes that are associated with the endoplasmic reticulum membranes [PMID 3321063] where the enzymes form a large, macromolecular complex [PMID 10536025]. The structure of the major flavonoids in Arabidopsis have recently been described [PMID 10514319]. Under greenhouse conditions, only kaempferol glycosides accumulate in Arabidopsis. With higher UV exposure, quercetin metabolites can be detected as well [PMID 10514319]. Most flavonoids accumulate in the vacuole, the cuticular wax and in the cell wall [PMID 10975502]. Flavonoids constitute a relatively diverse family of aromatic molecules that are derived from Phenylalanine and malonyl-coenzyme A (CoA; via the fatty acidic pathway). [PMID 11402179] There are six major subgroups found in most higher plants: the chalcones, flavones, flavonols, flavandiols, anthocyanins, and condensed tannins (proanthocyanidins); a seventh group, the aurones, are not ubiquitos. Isoflavonoids are found mostly in legumes but also in a small number of non-legume plants and another specialized form of flavonoids, the phlobaphenes (monomers: 3-deoxyanthocyanins), have been detected in only a few species so far. Stilbenes, closely related to flavonoids, are synthesized by yet another group of unrelated species. About this pathway Equisetum arvense L (horsetail) grows in moist areas of temperate regions. The shoot has high levels of silicate and has been traditionally used as a cleansing agent. It is also used for a wide range of medicinal uses as it has a number of secondary metabolites that are bioactive agents[PMID 21301385]. The infertile shoots posses high levels of flavonoids, caffeic esters and complex glucosides. The fertile portion or the sporophyte lacks flavonoids. The equisetum flavonoids were shown to have antioxidant, germination-inhibitory and hepatoprotective effects [PMID 20170379], [PMID 20011829]. The protoflavones; protoapigenin and protogenkwaninare are promising anticarcinogenic agents. This pathway shows the flavonoid biosynthesis in infertile shoots of horsetail. 2-oxoglutarate-dependent dioxygenases convert flavonones, like NAR or eriodictyol, to flavones, dihydroflavonols and flavonols. The expression of flavone synthase I was demonstrated for the first time to occur in a plant taxon outside of Apiaceae [PMID 21353683].

Steps:
1. 3 H+ + (E)-4-coumaroyl-CoA + 3 malonyl-CoA => naringenin chalcone + 3 CO2 + 4 coenzyme A (EC 2.3.1.74; NARINGENIN-CHALCONE-SYNTHASE-RXN)
   enzyme: chalcone synthase [Equisetum arvense], gene not recorded. Note: Enzyme extract from infertile E.arvense shoots was gel filtered and the peak fraction was labelled radioactively for flavonoid products. Followed by analysis on TLC plates and autoradiography. One fraction catalyzed the time-dependent formation of nargenin indicating the presence of chalcone synthase. Further biochemical characterization was carried out to determine substrate specificity as well as inhibitor studies [PMID 21353683].
   enzyme: chalcone synthase [Cannabis sativa], encoded by PKS; evidence: PMID 15120113. Note: This gene was initially thought to encode a protein with olivetolic acid synthase activity. However, when the gene was heterologously expressed in E. coli, the purified enzyme was unable to catalyze the formation of either olivetolate or olivetol. The enzyme was shown, however, to allow for the condensation of coumaroyl-CoA with malonyl-CoA to form 2',4,4',6'-tetrahydroxychalcone.
   enzyme: naringenin-chalcone synthase [Petunia x hybrida], encoded by CHS-A; evidence: PMID 8562849, 2806915, 3016642, 1344889, 16668613. Note: Chalcone Synthase (CHS) is a key enzyme in the biosynthesis of all classes of flavonoids. Despite the fact that Petunia x hybrida contains several genes that resemble CHS, hybridization experiments and sequence analysis have suggested that only one transcriptionally active CHS gene is present in petals. The gene, named CHS-A, has been cloned and studied [PMID 2806915, 2103446], and has been expressed in E. coli with a high efficiency. A 67 bp promoter region directs flower-specific expression, which was shown to depend on sugar [PMID 16668565, 12223616] and gibberellin A3. Variation of the expression of CHS results in changes in the color of flowers. The introduction of CHS-A transgenes, which results in degradation of mRNA and loss of activity, has been used to generate various colors in Petunia plants [PMID 10929102, 16143597, 18763108, 22288551]. The CHS-A gene of Petunia has been used in various engineered pathways for the production of flavonoids [PMID 17468269, 21320631]. For mRNA extraction flower petals of Petunia × hybrida were used
   enzyme: naringenin chalcone synthase [Arabidopsis thaliana], encoded by AT5G13930
   enzyme: aromatic polyketide synthase [Rubus idaeus], encoded by PKS1; evidence: PMID 11437245. Note: A cDNA clone was isolated from cell cultures of rasberry. The cDNA encodes a protein sequence that shares identity with chalcone synthase. The gene named RiPKS1 was recombinantly expressed in E.coli and functionally characterized. The enzyme produced P-coumoryltriactate acid lactone as the main product and chalcone as the minor one.
   enzyme: aromatic polyketide synthase [Rubus idaeus], encoded by PKS3; evidence: PMID 11437245. Note: A cDNA clone was isolated from cell cultures of rasberry. The cDNA encodes a protein sequence that shares identity with chalcone synthase. The gene named RiPKS3 was recombinantly expressed in E.coli and functionally characterized. The enzyme produced chalcone as the main product and P-coumoryltriactate acid lactone.
   enzyme: chalcone synthase [Humulus lupulus], encoded by CHS; evidence: PMID 15170123. Note: The Humulus lupulus gene CHS_H1 was isolated from the cone of hop plants. The gene was heterologously expressed in E. coli. In the presence of p-coumaryl-CoA, the enzyme produced 4-coumaroyltriacetate lactone, bis-noryangonin and (2S)-naringenin (which is reported to be produced both spontaneously or via enzymatic conversion [PMID 15170123]). When isovaleryl-CoA is used as start substrate instead of p-coumaryl-CoA, CHS_H1 was shown to produce not only phlorisovalerophenone but also 6-isobutyl-4-hydroxy-2-pyrone, and 6-(4-methyl-2-oxopentyl)-4-hydroxy-2-pyrone. It is important to note however that, although substantial amounts of 6-isobutyl-4-hydroxy-2-pyrone have been detected in the in vitro experiments, this existence of this compound in the hop cone or beer has not been reported, thereby raising the question as to whether it might be an experimental artifact.
2. naringenin chalcone => (2S)-naringenin (EC 5.5.1.6; APIGNAR-RXN)
   enzyme: chalcone isomerase [Lotus japonicus], encoded by Lj5g0014981, Lj5g0004759
   enzyme: chalcone isomerase [Hordeum vulgare], gene not recorded; evidence: PMID 12527208. Note: The barley chalcone flavonone isomerase (Cfi ) genes indicated high similarity to the maize Cfi gene, except that the barley gene lacked intron 3. The Cfi gene exists as a single copy in barley. Comparison of alleles obtained from an anthocyanin-less mutant (ant-30) to their corresponding wild type alleles revealed the type of mutation and resulting lack in protein (Cfi) functionality. The results confirmed the hypothesis that the ant30 phenotype is indeed caused by mutations in the Cfi gene. Accession numbers of the sequences submitted to the GenBank: barley Cfi gene genomic sequence AF474923.
   enzyme: chalcone isomerase [Arabidopsis thaliana], encoded by AT3G55120, AT5G66220
   enzyme: chalcone isomerase [Medicago sativa], encoded by CHI1; evidence: PMID 8193301, 10966651, 11955065, 11698411. Note: Chalcone isomerase catalyzes the intramolecular cyclization of bicyclic chalcones (synthesized by EC 2.3.1.74, naringenin-chalcone synthase) into tricyclic (S)-flavanones, an essential step in the biosynthesis of flavonoids, including anthocyanin floral pigments, inducers of Rhizobium nodulation genes, and antimicrobial phytoalexins. In Medicago sativa the enzyme is encoded by two genes - CHI1 and CHI2. The two genes have been cloned and sequenced. Expression studies have shown that expression is high in root tips and entire young roots, but low in effective nodules elicited by wild-type strains of Rhizobium meliloti, and very low in aerial portions of the plant (stems, leaves, flowers). Wounding the cotyledons results in a rapid increase in the transcript level. The CHI1 gene has been cloned and expressed in Escherichia coli, and the recombinant protein has been purified and crystalized in complex with (2S)-naringenin, and the structure has been reported at a resolution of 1.85 A. Two sets of hydrogen bonds may possess critical roles in catalysis. The model suggests that the enzyme catalyzes the reaction by selectively binding an ionized chalcone in a conformation conducive to ring closure in a diffusion-controlled reaction.
   enzyme: chalcone isomerase [Oryza sativa], encoded by OJ1754_E06.14; evidence: PMID 12527208
3. (2S)-naringenin + dioxygen + a reduced [NADPH-hemoprotein reductase] => (2S)-eriodictyol + an oxidized [NADPH-hemoprotein reductase] + H2O + H+ (EC 1.14.14.82; RXN-7652)
   enzyme: flavonoid 3'-hydroxylase [Perilla frutescens], encoded by SHT12; evidence: PMID 11773526. Note: The cDNA encoding the flavonoid 3'-hydroxylase (CYP75B4) was isolated from Perilla frutescens. The enzyme was recombinantly expressed in yeast and its molecular function of hydroxylating the 3' position of the B-ring of flavonoids was confirmed. The hydroxylation of the flavonoid B-ring is important in determination of the color of flowers. The enzyme hydroxylates naringenin and apigenin with comparable catalytic efficiency, forming eriodictyol and luteolin, respectively. Interestingly, flavonoid 3'-hydroxylase is predominantly present in red forms of Perilla frutescens indicating a different coordinated expression of genes involved in flavones and anthocyanin biosynthesis in the two varieties of Perilla.
   enzyme: flavonoid 3'-monooxygenase, encoded by POPTR_0006s03180.1; evidence: PMID 18316744, 22160716. Note: Please note that this protein was characterized from the hybrid Populus alba x Populus grandidentata (Taxonomy ID: 228933). p-Coumaroyl-CoA 3-hydroxylase (C3H) is a cytochrome P450-dependent monooxygenase that catalyzes the 3'-hydroxylation of p-coumaroyl shikimate and p-coumaroyl quinate. RNA interference mediated suppression of C3H expression leaded to a significant decrease in total lignin content and shift in lignin monomer composition, favoring the generation of p-hydroxyphenyl units at the expense of guaiacyl units while the proportion of syringyl moieties remained constant. Suppression of C3H also resulted in the accumulation of substantial pools of 1-O-p-coumaroyl-beta-d-glucoside and other phenylpropanoid glycosides, and p-coumaroyl shikimate. These results support the involvement of C3H in the lignin biosynthetic pathway, in particular of C3H3. In addition, Chen et al. showed that C3H3 forms membrane protein complexes with C4H1 and C4H2, and that these proteins were related to the convertion of p-coumaric acid to caffeic acid and p-coumaroyl shikimic acid to caffeoyl shikimic acid. Cinnamic acid 4-hydroxylation was also mediated by the same protein complexes. These results indicated that these membrane protein complexes are involved in monolignol biosynthesis.
   enzyme: (2S)-naringenin 3'-hydroxylase [Catharanthus roseus], encoded by G10H; evidence: PMID 11718718. Note: A geraniol 10-hydroxylase was purified from Catharanthus roseus, and its corresponding cDNA cloned. Accumulation of the transcripts of the geraniol 10-hydroxylase gene is highly induced by methyljasmonic acid. The enzyme protein sequence represents cytochrome P450 monooxygenase. No kinetics information about the enzyme is available.
   enzyme: flavonoid 3'-monooxygenase [Arabidopsis thaliana], encoded by CYP75B1 (AT5G07990); evidence: PMID 11030432. Note: TargetP location: * The gene encoding the flavonoid 3'-hydroxylase in Arabidopsis thaliana was isolated and its molecular function verfied by recombinant expression in yeast. The enzyme converted both naringenin and dihydrokaempferol into the corresponding 3',4'-hydroxylated products, i.e. eriodictyol and dihydroquercetin respectively. The enzyme has been characterized as a cytochrome P450-dependent monooxygenase and was highly expressed in senescing leaves, flowers and siliques
   enzyme: naringenin,NADPH:oxygen oxidoreductase (3-hydroxylating) [Arabidopsis thaliana], encoded by CYP75B1 (AT5G07990); evidence: PMID 11030432. Note: TargetP location: * The gene encoding the flavonoid 3'-hydroxylase in Arabidopsis thaliana was isolated and its molecular function verfied by recombinant expression in yeast. The enzyme converted both naringenin and dihydrokaempferol into the corresponding 3',4'-hydroxylated products, i.e. eriodictyol and dihydroquercetin respectively. The enzyme has been characterized as a cytochrome P450-dependent monooxygenase and was highly expressed in senescing leaves, flowers and siliques
4. (2S)-eriodictyol + dioxygen + 2-oxoglutarate => (+)-taxifolin + CO2 + succinate (EC 1.14.11.9; RXN-7775)
   enzyme: flavanone 3β-hydroxylase [Petunia x hybrida], encoded by AN3
   enzyme: flavanone 3β-hydroxylase [Matthiola incana], gene not recorded; inhibited by EDTA, diethyldithiocarbamate, potassium cyanide
   enzyme: flavanone 3β-hydroxylase [Arabidopsis thaliana], encoded by AT3G51240
   enzyme: flavanone 3β-hydroxylase [Equisetum arvense], gene not recorded; evidence: PMID 21353683. Note: Enzyme extract from infertile shoots of E. arvense was gel filtered and the fraction was radioactively labeled for flavonoid products. The enzyme fractions were then analyzed on TLC and autoradiography followed by biochemical characterization. The addition of Fe2+, 2 oxolgutarate and ascorbate to the labeled naringenin produced the dihydrokaempferol indicating the presence of flavanone 3β-hydrolase (FHT). In addition, the formation of dihydroquercetin was attributed to the action of FHT, in this study.
5. (+)-taxifolin + 2-oxoglutarate + dioxygen => quercetin + succinate + CO2 + H2O (EC 1.14.20.6; RXN-527)
   enzyme: quercetin synthase [Ginkgo biloba], encoded by ANS/FLS; evidence: PMID 18779661. Note: The cDNA encoding the 2-oxoglutarate-iron dependent anthocyanidin synthase (ANS) converting the colorless (2R,3S,4S)-leucocyanidin into the colored cyanidin was identified in Ginkgo biloba. The protein was recombinant expressed in E. coli and its biochemical properties determined in vitro. It could be demonstrated that the anthocyanidin synthase was a bifunctional protein also accepting the dihydroflavonol (+)-taxifolin yielding quercetin, hence acting as a flavonol synthase (FLS). The ANS/FLS was expressed in most tissues of Ginkgo biloba except for stems and roots and coincided with the accumulation pattern of anthocyanins in this plant. The highest expression was found in mature fruits, stamens and ovules indicating the involvement of ANS/FLS in the anthocyanidin and flavonol biosynthetic pathways. It could be shown that abiotic stress such as cold, UV-B, sucrose, 2-chloroethylphosphonate, salicylate and 2-cis-abscisate strongly induced ANS in all tissues of Ginkgo. The induction of ANS/FLS in response to cold and UV-B could be explained by the presence of a light-responsive element in the up-stream region of the protein. The ANS/FLS protein possessed all four domains (two binding, one folding and one active site) typical for plant dioxygenases such as anthocyanidin synthase, flavonol synthase, flavanone 3-β-hydroxylase and flavone synthase.
   enzyme: flavonol synthase [Arabidopsis thaliana], encoded by FLS (AT5G08640); evidence: PMID 9112784, 12126705. Note: The gene encoding the flavonol synthase (FLS) involved in flavonoid biosynthesis was identified in Arabidopsis thaliana. The enzyme was recombinant expressed in E. coli and characterized. The purified enzyme catalyzed the formation of quercetin and kaempferol from its corresponding dihydroflavonol precursors.
   enzyme: quercetin synthase [Citrus unshiu], encoded by FLS; evidence: PMID 12180990, 12620339. Note: The cDNA encoding a bifunctional flavonol synthase/flavanone 3-dioxygenase (FLS) in Citrus unshiu was identified, cloned and recombinantly expressed in E. coli. The recombinant expressed protein was biochemically characterized and shown to belong to the 2-oxoglutarate-dependent dioxygenases (2-ODD). Two amino acid residues (Gly68, Gly261), probably involved in the correct folding of the protein, are highly conserved in all 2-ODD's and shown to be irreplaceable for enzyme activity in the Citrus FLS by site-directed mutagenesis. The recombinant protein acting as flavonol synthase (FLS) was able to catalyze the desaturation of both (+)-dihydrokaempferol and (+)-taxifolin to yield kaempferol and quercetin, respectively. In addition, FLS was shown to have a second enzymatic activity of flavanone 3-dioxygenase and was able to carry out the catalysis of the flavanones (2S)-naringenin and its unusual isomer (2R)-naringenin to form (+)-dihydrokaempferol and (-)-dihydrokaempferol, respectively.
   enzyme: flavonol synthase [Equisetum arvense], encoded by FLS; evidence: PMID 21353683. Note: Enzyme extract from infertile shoots of E. arvense was gel filtered and the fraction was radioactively labelled for flavonoid products. The enzyme fractions were then analyzed on TLC and autoradiography followed by biochemical characterization. The addition of Fe2+, 2 oxolgutarate and ascorbate to the labelled naringenin produced the dihydrokaempferol indicating the presence of flavanone 3β-hydrolase (FHT), this is followed by desaturation to form kaempferol catalyzed by the enzyme flavonol synthase (FLS) which also catalyzes the formation of quercetin.
   enzyme: taxifolin 2-oxoglutarate-dependent dioxygenase [Fagopyrum tataricum], encoded by FLS1; evidence: PMID 22563787. Note: The gene encoding the flavonol synthase, i.e. taxifolin 2-oxoglutarate-dependent dioxygenase (FLS1) was identified in Fagopyrum tataricum, cloned and recombinantly expressed and characterized in Escherichia coli. The protein was purified to homogeneity and shown to catalyze the 2-oxoglutarate dependent oxygenation of (+)-taxifolin to form quercetin and (+)-dihydrokaempferol to yield kaempferol. The results indicated (+)-taxifolin as the primary substrate for the taxifolin 2-oxoglutarate-dependent dioxygenase. A 3D structure modeled after an anthocyanidin synthase from Arabidopsis thaliana revealed typical 2-oxoglutarate-dependent dioxygenase (2-ODD) domains containing the conserved iron-binding and 2-oxoglutarate-binding sites. Generally, FLS1 was rich in random coils and α-helices and a nine-residue α-helix present at the N-terminus of FLS1 was proposed to contribute to protein conformation and catalytic activity. FLS1 was found to be expressed in an organ-specific manner. Although present in all organs investigated FLS1 was highly expressed in leaves and flowers, to a lower extend in stems and the least expressed in flower buds and immature seeds. These expression patterns coincide with the developmental accumulation of rutin and other flavonoids indicating the involvement of FLS1 in rutin biosynthesis in tartary buckwheat.
6. (2S)-eriodictyol + a reduced [NADPH-hemoprotein reductase] + dioxygen => (2S)-dihydrotricetin + an oxidized [NADPH-hemoprotein reductase] + H2O (EC 1.14.13.88; RXN-7921)
   enzyme: flavonoid 3',5'-hydroxylase [Petunia x hybrida], encoded by Hf2; evidence: PMID 10476065, 8232589. Note: Two genetic loci controlling flavonoid 3',5'-hydroxylase (F3',5'H) in Petunia x hybrida, i.e. Hf1 and Hf2 have been analyzed and the corresponding cDNA's isolated. Hf2 was found to control the F3',5'H activity only in the limb but not in the tube of the flower. The molecular function of the cDNA was confirmed by recombinant expression of the enzyme in yeast being able to 3',5'-hydroxylate naringenin and dihydroquercetin to form pentahydroxyflavanone (via eriodictyol - ) and dihydromyricetin, respectively. In addition, the complementation of the F3',5'H gene was demonstrated based upon a color change in transgenic petunia expressing the sense construct of the F3',5'H cDNA.
   enzyme: flavonoid 3',5'-hydroxylase [Petunia x hybrida], encoded by Hf1; evidence: PMID 10476065, 8232589. Note: Two genetic loci controlling flavonoid 3',5'-hydroxylase (F3',5'H) in Petunia x hybrida, i.e. Hf1 and Hf2 have been analyzed and the corresponding cDNA's isolated. Hf1 was found to control the F3',5'H activity in both the limb and the tube of the flower. The molecular function of the cDNA was confirmed by recombinant expression of the enzyme in yeast being able to 3',5'-hydroxylate naringenin and dihydroquercetin to form pentahydroxyflavanone (via eriodictyol - ) and dihydromyricetin, respectively. In addition, the complementation of the F3',5'H gene was demonstrated based upon a color change in transgenic petunia expressing the sense construct of the F3',5'H cDNA.
   follows step 3
7. (2S)-eriodictyol + 2-oxoglutarate + dioxygen => luteolin + succinate + CO2 + H2O (EC 1.14.20.5; RXN-7687)
   enzyme: flavone synthase [Glycyrrhiza echinata], encoded by PcFSI; inhibited by Zn2+, 2,4-pyridinedicarboxylate, Cu2+; evidence: PMID 11524111
   follows step 3
8. (2S)-naringenin + 2-oxoglutarate + dioxygen => (+)-dihydrokaempferol + succinate + CO2 (EC 1.14.11.9; NARINGENIN-3-DIOXYGENASE-RXN)
   enzyme: dihydrokaempferol synthase [Arabidopsis thaliana], encoded by FLS (AT5G08640); evidence: PMID 9112784, 12126705. Note: The gene encoding the flavonol synthase (FLS) involved in flavonoid biosynthesis was identified in Arabidopsis thaliana. The enzyme was recombinant expressed in E. coli and characterized. The purified enzyme catalyzed the formation of quercetin and kaempferol from its corresponding dihydroflavonol precursors.
   enzyme: (S)-naringenin 3-dioxygenase [Citrus unshiu], encoded by FLS; evidence: PMID 12180990, 12620339. Note: The cDNA encoding a bifunctional flavonol synthase/flavanone 3-dioxygenase (FLS) in Citrus unshiu was identified, cloned and recombinantly expressed in E. coli. The recombinant expressed protein was biochemically characterized and shown to belong to the 2-oxoglutarate-dependent dioxygenases (2-ODD). Two amino acid residues (Gly68, Gly261), probably involved in the correct folding of the protein, are highly conserved in all 2-ODD's and shown to be irreplaceable for enzyme activity in the Citrus FLS by site-directed mutagenesis. The recombinant protein acting as flavonol synthase (FLS) was able to catalyze the desaturation of both (+)-dihydrokaempferol and (+)-taxifolin to yield kaempferol and quercetin, respectively. In addition, FLS was shown to have a second enzymatic activity of flavanone 3-dioxygenase and was able to carry out the catalysis of the flavanones (2S)-naringenin and its unusual isomer (2R)-naringenin to form (+)-dihydrokaempferol and (-)-dihydrokaempferol, respectively.
   enzyme: naringenin 3-dioxygenase [Arabidopsis thaliana], encoded by AT3G51240
   enzyme: naringenin 3-dioxygenase [Ginkgo biloba], encoded by FLS1; activated by sucrose, 2-chloroethylphosphonate, salicylate, 2-cis-abscisate; evidence: PMID 21643949. Note: The cDNA encoding a bifunctional flavonol synthase (FLS1) in Ginkgo biloba was obtained by the method of rapid amplification of cDNA ends (RACE). The cDNA was subcloned and recombinantly expressed in E. coli and the protein was biochemically characterized. The enzyme belongs to the 2-oxoglutarate-dependent dioxygenases (2-ODD), shows high homology to plant 2-ODD's and contains the four conserved domains typical for this enzyme class, e.g. motif for ligating ferrous iron and motif participating in the 2-oxoglutarate binding. FLS1 was expressed in all tissues tested but had the highest expression levels in mature leaves. It could be demonstrated that biotic and abiotic stress such as cold, UV-B, sucrose, 2-chloroethylphosphonate, salicylate and 2-cis-abscisate strongly induced FLS1 in all tissues of Ginkgo. In vitro assays of the purified recombinant protein revealed the bifunctional nature of FLS1 in Ginkgo biloba, as it catalyzed both the conversion of (2S)-naringenin to (+)-dihydrokaempferol (flavanone 3-dioxygenase) and (+)-dihydrokaempferol to kaempferol (flavanol synthase).
   enzyme: flavanone 3β-hydroxylase [Equisetum arvense], gene not recorded; evidence: PMID 21353683. Note: Enzyme extract from infertile shoots of E. arvense was gel filtered and the fraction was radioactively labeled for flavonoid products. The enzyme fractions were then analyzed on TLC and autoradiography followed by biochemical characterization. The addition of Fe2+, 2 oxolgutarate and ascorbate to the labeled naringenin produced the dihydrokaempferol indicating the presence of flavanone 3β-hydrolase (FHT). In addition, the formation of dihydroquercetin was attributed to the action of FHT, in this study.
   follows step 2
9. (+)-dihydrokaempferol + 2-oxoglutarate + dioxygen => kaempferol + succinate + CO2 + H2O + H+ (EC 1.14.20.6; RXN1F-93)
   enzyme: kaempferol synthase [Arabidopsis thaliana], encoded by FLS (AT5G08640); evidence: PMID 9112784, 12126705. Note: The gene encoding the flavonol synthase (FLS) involved in flavonoid biosynthesis was identified in Arabidopsis thaliana. The enzyme was recombinant expressed in E. coli and characterized. The purified enzyme catalyzed the formation of quercetin and kaempferol from its corresponding dihydroflavonol precursors.
   enzyme: dihydrokaempferol synthase [Citrus unshiu], encoded by FLS; evidence: PMID 12180990, 12620339. Note: The cDNA encoding a bifunctional flavonol synthase/flavanone 3-dioxygenase (FLS) in Citrus unshiu was identified, cloned and recombinantly expressed in E. coli. The recombinant expressed protein was biochemically characterized and shown to belong to the 2-oxoglutarate-dependent dioxygenases (2-ODD). Two amino acid residues (Gly68, Gly261), probably involved in the correct folding of the protein, are highly conserved in all 2-ODD's and shown to be irreplaceable for enzyme activity in the Citrus FLS by site-directed mutagenesis. The recombinant protein acting as flavonol synthase (FLS) was able to catalyze the desaturation of both (+)-dihydrokaempferol and (+)-taxifolin to yield kaempferol and quercetin, respectively. In addition, FLS was shown to have a second enzymatic activity of flavanone 3-dioxygenase and was able to carry out the catalysis of the flavanones (2S)-naringenin and its unusual isomer (2R)-naringenin to form (+)-dihydrokaempferol and (-)-dihydrokaempferol, respectively.
   enzyme: flavonol synthase [Equisetum arvense], encoded by FLS; evidence: PMID 21353683. Note: Enzyme extract from infertile shoots of E. arvense was gel filtered and the fraction was radioactively labelled for flavonoid products. The enzyme fractions were then analyzed on TLC and autoradiography followed by biochemical characterization. The addition of Fe2+, 2 oxolgutarate and ascorbate to the labelled naringenin produced the dihydrokaempferol indicating the presence of flavanone 3β-hydrolase (FHT), this is followed by desaturation to form kaempferol catalyzed by the enzyme flavonol synthase (FLS) which also catalyzes the formation of quercetin.
   enzyme: kaempferol synthase [Ginkgo biloba], encoded by FLS1; activated by salicylate, 2-chloroethylphosphonate, 2-cis-abscisate, sucrose; evidence: PMID 21643949. Note: The cDNA encoding a bifunctional flavonol synthase (FLS1) in Ginkgo biloba was obtained by the method of rapid amplification of cDNA ends (RACE). The cDNA was subcloned and recombinantly expressed in E. coli and the protein was biochemically characterized. The enzyme belongs to the 2-oxoglutarate-dependent dioxygenases (2-ODD), shows high homology to plant 2-ODD's and contains the four conserved domains typical for this enzyme class, e.g. motif for ligating ferrous iron and motif participating in the 2-oxoglutarate binding. FLS1 was expressed in all tissues tested but had the highest expression levels in mature leaves. It could be demonstrated that biotic and abiotic stress such as cold, UV-B, sucrose, 2-chloroethylphosphonate, salicylate and 2-cis-abscisate strongly induced FLS1 in all tissues of Ginkgo. In vitro assays of the purified recombinant protein revealed the bifunctional nature of FLS1 in Ginkgo biloba, as it catalyzed both the conversion of (2S)-naringenin to (+)-dihydrokaempferol (flavanone 3-dioxygenase) and (+)-dihydrokaempferol to kaempferol (flavanol synthase).
   enzyme: dihydrokaempferol 2-oxoglutarate-dependent dioxygenase [Fagopyrum tataricum], encoded by FLS1; evidence: PMID 22563787. Note: The gene encoding the flavonol synthase, i.e. taxifolin 2-oxoglutarate-dependent dioxygenase (FLS1) was identified in Fagopyrum tataricum, cloned and recombinantly expressed and characterized in Escherichia coli. The protein was purified to homogeneity and shown to catalyze the 2-oxoglutarate dependent oxygenation of (+)-taxifolin to form quercetin and (+)-dihydrokaempferol to yield kaempferol. The results indicated (+)-taxifolin as the primary substrate for the taxifolin 2-oxoglutarate-dependent dioxygenase. A 3D structure modeled after an anthocyanidin synthase from Arabidopsis thaliana revealed typical 2-oxoglutarate-dependent dioxygenase (2-ODD) domains containing the conserved iron-binding and 2-oxoglutarate-binding sites. Generally, FLS1 was rich in random coils and α-helices and a nine-residue α-helix present at the N-terminus of FLS1 was proposed to contribute to protein conformation and catalytic activity. FLS1 was found to be expressed in an organ-specific manner. Although present in all organs investigated FLS1 was highly expressed in leaves and flowers, to a lower extend in stems and the least expressed in flower buds and immature seeds. These expression patterns coincide with the developmental accumulation of rutin and other flavonoids indicating the involvement of FLS1 in rutin biosynthesis in tartary buckwheat.
10. (2S)-naringenin + 2-oxoglutarate + dioxygen => apigenin + succinate + CO2 + H2O + H+ (EC 1.14.20.5; RXN-7686)
   enzyme: flavone synthase [Equisetum arvense], encoded by FNS; evidence: PMID 21353683. Note: Enzyme extract from infertile shoots of E. arvense was gel filtered and the fraction was radioactively labeled for flavonoid products. The enzyme fractions were then analyzed on TLC and autoradiography followed by biochemical characterization. The addition of Fe2+, 2 oxolgutarate and ascorbate to the labeled naringenin produced the different flavonoids the direct desaturation of naringenin is catalyzed by flavone synthase (FNS) to form apigenin. This is first report of the isolation of FNS from a in a non apiaceae member.
   enzyme: naringenin 2-oxoglutarate oxygen oxidoreductase [Oryza sativa], encoded by FNS I-1; evidence: PMID 18304453. Note: Utilizing the sequence of the Petroselinum crispum flavone synthase I the TIGR rice index was screened and a gene (FNS I-1) encoding a rice flavone synthase I identified. The cDNA was cloned, expressed in Escherichia coli and the protein purified to homogeneity. The flavone synthase I catalyzed efficiently the introduction of the double bond (C2-C3) to the flavanone (S)-naringenin producing the flavone apigenin in the process. The (R)-naringenin was only converted at 13% of the catalytic activity of (S)-naringenin. The FNS I-1 from rice is the first flavone synthase I characterized outside the Apiaceae family.
   enzyme: flavone synthase [Glycyrrhiza echinata], encoded by PcFSI; inhibited by Zn2+, Cu2+, 2,4-pyridinedicarboxylate; evidence: PMID 11524111
   follows step 2

Genes (26): PKS, CHS-A, AT5G13930, PKS1, PKS3, CHS, Lj5g0014981, AT3G55120, AT5G66220, CHI1, Lj5g0004759, OJ1754_E06, SHT12, POPTR_0006s03180, G10H, CYP75B1, AN3, AT3G51240, ANS/FLS, FLS, FLS1, Hf2, Hf1, PcFSI, FNS, FNS I-1
